Organism: Rhizobiales
Source: RegPrecise 3
Regulator type: Transcription factor
Regulation mode: repressor (activator)
Genomes: Mesorhizobium loti MAFF303099 (3 genes); Rhizobium sp. NGR234 (3 genes); Xanthobacter autotrophicus Py2 (2 genes); Agrobacterium tumefaciens str. C58 (Cereon) (3 genes); Rhizobium leguminosarum bv. viciae 3841 (3 genes); Sinorhizobium meliloti 1021 (3 genes); Bradyrhizobium sp. BTAi1 (3 genes); Rhizobium etli CFN 42 (3 genes); Azorhizobium caulinodans ORS 571 (3 genes)
Most common sites: GTTATATTCATGCGGATATATC, ATTGTATTTCTGCGGATATAGC, GCTGTATATGAACGAGCATACC, GATATATCCTTGAAAATATAAT, GTTATATTCATCGGAATACATC, GTTATATTTTCTTGGATATATC

Regulated gene orthologs, most conserved first:
- modA (Molybdate ABC transporter, substrate-binding protein): 9 of 9 genomes (mll1465, NGR_c29840, Xaut_3202, Atu2561, RL4685, SMc03196, BBta_2080, RHE_CH04071, AZC_2368)
- modB (Molybdate ABC transporter, permease protein): 9 of 9 genomes (mll1464, NGR_c29850, Xaut_3201, Atu2562, RL4686, SMc03197, BBta_2079, RHE_CH04072, AZC_2369)
- modC (Molybdate ABC transporter, ATP-binding protein): 8 of 9 genomes (mll1463, NGR_c29860, Atu2563, RL4687, SMc03198, BBta_2078, RHE_CH04073, AZC_2370)

Regulog: ModE - Rhizobiales
Biological process: Molybdenum homeostasis
Effector: Molybdate
Regulator family: ModE
